Organism: Homo sapiens
Type: enzyme
EC: 2.3.1.-
Location: Cytoplasm
General function: Involved in N-acetyltransferase activity
Specific function: Seems to be involved in N-acetylation. Acts on peptides with a N-terminal Met followed by Asp/Glu/Asn. May act as a tumor suppressor
Domains: Acetyltransf_1 (PF00583)

Associated metabolites
4-Hydroxyphenylacetyl-CoA

Gene Ontology
Function: acyltransferase activity; n-acetyltransferase activity; acetyltransferase activity; transferase activity, transferring acyl groups other than amino-acyl groups; transferase activity, transferring acyl groups; transferase activity; catalytic activity
Process: metabolic process

References
PMID 15489334, PMID 16641997, PMID 11085536, PMID 10644992

Protein: N-acetyltransferase 6 (gene NAT6, UniProt Q93015, HMDBP11528, locus 3p21.3); also called Protein fus-2, Protein fusion-2